A compound

Properties:
* Formula: C19H28O3
* Exact mass: 304.2038
* Mol weight: 304.42

The compound described above: 17beta-Hydroxy-5alpha-androstan-3,6-dione
KEGG compound C15416
Also called: 6-Ketodihydrotestosterone

Cross-references:
* PubChem: 17396413
* ChEBI: 79917
* J-GLOBAL: J139.599H
